Organism: Acinetobacter baumannii (strain SDF)

Member: D-alanine--D-alanine ligase, gene ddl (ABSDF3470), UniProt B0VNZ7, EC 6.3.2.4
  2 D-alanine + ATP = D-alanyl-D-alanine + ADP + phosphate + H(+) [RHEA:11224]
  Cofactors: Mg(2+), Mn(2+)
  Location: Cytoplasm
  Function: Cell wall formation.
  Evidence for the pathway: by sequence model
Member: Phospho-N-acetylmuramoyl-pentapeptide-transferase, gene mraY (ABSDF0287), UniProt B0VPG4, EC 2.7.8.13
  UDP-N-acetyl-alpha-D-muramoyl-L-alanyl-gamma-D-glutamyl-meso-2,6-diaminopimeloyl-D-alanyl-D-alanine + di-trans,octa-cis-undecaprenyl phosphate = di-trans,octa-cis-undecaprenyl diphospho-N-acetyl-alpha-D-muramoyl-L-alanyl-D-glutamyl-meso-2,6-diaminopimeloyl-D-alanyl-D-alanine + UMP [RHEA:28386]
  Cofactors: Mg(2+)
  Location: Cell inner membrane; Multi-pass membrane protein
  Evidence for the pathway: by sequence model
Member: Biosynthetic peptidoglycan transglycosylase, gene mtgA (ABSDF2409), UniProt B0VSQ2, EC 2.4.99.28
  [GlcNAc-(1->4)-Mur2Ac(oyl-L-Ala-gamma-D-Glu-L-Lys-D-Ala-D-Ala)](n)-di-trans,octa-cis-undecaprenyl diphosphate + beta-D-GlcNAc-(1->4)-Mur2Ac(oyl-L-Ala-gamma-D-Glu-L-Lys-D-Ala-D-Ala)-di-trans,octa-cis-undecaprenyl diphosphate = [GlcNAc-(1->4)-Mur2Ac(oyl-L-Ala-gamma-D-Glu-L-Lys-D-Ala-D-Ala)](n+1)-di-trans,octa-cis-undecaprenyl diphosphate + di-trans,octa-cis-undecaprenyl diphosphate + H(+) [RHEA:23708]
  Location: Cell inner membrane; Single-pass membrane protein
  Function: Peptidoglycan polymerase that catalyzes glycan chain elongation from lipid-linked precursors.
  Evidence for the pathway: by sequence model
Member: UDP-N-acetylenolpyruvoylglucosamine reductase, gene murB (ABSDF2201), UniProt B0VRK7, EC 1.3.1.98
  UDP-N-acetyl-alpha-D-muramate + NADP(+) = UDP-N-acetyl-3-O-(1-carboxyvinyl)-alpha-D-glucosamine + NADPH + H(+) [RHEA:12248]
  Cofactors: FAD
  Location: Cytoplasm
  Evidence for the pathway: by sequence model
Member: UDP-N-acetylmuramate--L-alanine ligase, gene murC (ABSDF3471), UniProt B0VNZ8, EC 6.3.2.8
  UDP-N-acetyl-alpha-D-muramate + L-alanine + ATP = UDP-N-acetyl-alpha-D-muramoyl-L-alanine + ADP + phosphate + H(+) [RHEA:23372]
  Location: Cytoplasm
  Evidence for the pathway: by sequence model
Member: UDP-N-acetylglucosamine--N-acetylmuramyl-(pentapeptide) pyrophosphoryl-undecaprenol N-acetylglucosamine transferase, gene murG (ABSDF3472), UniProt B0VNZ9, EC 2.4.1.227
  di-trans,octa-cis-undecaprenyl diphospho-N-acetyl-alpha-D-muramoyl-L-alanyl-D-glutamyl-meso-2,6-diaminopimeloyl-D-alanyl-D-alanine + UDP-N-acetyl-alpha-D-glucosamine = di-trans,octa-cis-undecaprenyl diphospho-[N-acetyl-alpha-D-glucosaminyl-(1->4)]-N-acetyl-alpha-D-muramoyl-L-alanyl-D-glutamyl-meso-2,6-diaminopimeloyl-D-alanyl-D-alanine + UDP + H(+) [RHEA:31227]
  Location: Cell inner membrane; Peripheral membrane protein; Cytoplasmic side
  Function: Cell wall formation. Catalyzes the transfer of a GlcNAc subunit on undecaprenyl-pyrophosphoryl-MurNAc-pentapeptide (lipid intermediate I) to form undecaprenyl-pyrophosphoryl-MurNAc-(pentapeptide)GlcNAc (lipid intermediate II).
  Evidence for the pathway: by sequence model

Pathway: peptidoglycan biosynthesis (cell wall biogenesis) in Acinetobacter baumannii (strain SDF).
